# Sodium pyrosulfite (JP18)
KEGG drug D02054
Also called: Sodium metabisulfite (NF)

Properties
- Formula: S2O5. 2Na
- Exact mass: 189.8983
- Mol weight: 190.11

Efficacy
- Pharmaceutic aid (antioxidant)

Classification
- Drugs listed in the Japanese Pharmacopoeia > Chemicals

Cross-references
- CAS: 7681-57-4
- PubChem: 7849116
- ChEBI: 114786
- LigandBox: D02054
- NIKKAJI: J44.049C
